FOXA2
Organism: Homo sapiens
Identifier: Q9Y261
Protein name: Hepatocyte nuclear factor 3-beta

Regulation collected from pathway and interaction resources:
- GLI2 (Transcription activator GLI2) activates FOXA2 [ACSN, Wang; PMID 11001584, 11493558, 14555646, 15087129, 15140221, 15520176, 16054035, 16396903, 16406505, 16413481, 16571352, 16880536, 17000779, 17845852, 18497536, 18698484, 18813803, 19049965, 19190345, 20107231, 20143239, 20712011, 9216996, 9609833]
- GLI1 (Transcription activator GLI1) activates FOXA2 [ACSN, Wang; PMID 11001584, 11274345, 16054035, 16396903, 16406505, 16880536, 17000779, 17439715, 18813803, 19190345, 19219074, 20107231, 8545107]
- AKT1 (RAC-alpha serine/threonine-protein kinase) activates FOXA2 [NCI-PID, PhosphoSite, Wang, iPTMnet; PMID 14500912, 23416070]
- CHUK (Inhibitor of nuclear factor kappa-B kinase subunit alpha) inhibits FOXA2 [PhosphoSite, REACH, SIGNOR, Sparser, iPTMnet; PMID 22196886, 26655845]
- Signalling regulators without a cited paper, each activates FOXA2: FOXA1, MTSS1 [Wang]
- Signalling regulators without a cited paper, each inhibits FOXA2: RPS6KB1 [KEGG]
- GLI1 (Transcription activator GLI1) induces transcription of FOXA2 [Pavlidis2021, RegNetwork, TFactS, TRED, DoRothEA confidence D; PMID 10433919, 12384550, 9118802, 9247260]
- FOXM1 (Forkhead box protein M1) induces transcription of FOXA2 [ExTRI, NTNU.Curated; PMID 1732730, 9602135]
- PDX1 (Pancreas/duodenum homeobox protein 1) induces transcription of FOXA2 [ExTRI, KEGG; PMID 16644672, 17510498]
- POU5F1 (POU domain, class 5, transcription factor 1) represses transcription of FOXA2 [ExTRI, GEREDB, NTNU.Curated, SIGNOR; PMID 11891324, 22795133]
- CEBPA (CCAAT/enhancer-binding protein alpha) induces transcription of FOXA2 [PAZAR, TFactS, DoRothEA confidence A; PMID 15205324]
- CTNNB1 (Catenin beta-1) induces transcription of FOXA2 [SIGNOR; PMID 22945641]
- FOXD3 (Forkhead box protein D3) induces transcription of FOXA2 [ExTRI, NTNU.Curated; PMID 11891324]
- FOXO1 (Forkhead box protein O1) induces transcription of FOXA2 [ExTRI, NTNU.Curated; PMID 16644672]
- FOXP3 (Forkhead box protein P3) regulates transcription of FOXA2 [HTRIdb; PMID 20554955]
- GLI2 (Transcription activator GLI2) induces transcription of FOXA2 [RegNetwork, TRED, TRRUST, DoRothEA confidence A; PMID 19360354]
- NANOG (Homeobox protein NANOG) represses transcription of FOXA2 [SIGNOR; PMID 22795133]
- SMAD3 (SMAD family member 3) induces transcription of FOXA2 [ExTRI, NTNU.Curated, TRRUST, DoRothEA confidence D; PMID 21625455]
- USF1 (Upstream stimulatory factor 1) induces transcription of FOXA2 [TRRUST, DoRothEA confidence D; PMID 22460558]
- Transcription factors without a cited paper, each regulates transcription of FOXA2: E2F1 [PAZAR, RegNetwork, TRED, DoRothEA confidence A]
- hsa-miR-1246 targets the mRNA of FOXA2 [miRTarBase; PMID 35589002]
- hsa-miR-1290 targets the mRNA of FOXA2 [miRTarBase; PMID 35589002]
- hsa-miR-141-3p targets the mRNA of FOXA2 [ncRDeathDB; PMID 25425543]
- hsa-miR-141-5p targets the mRNA of FOXA2 [ncRDeathDB; PMID 25425543]
- hsa-miR-335 targets the mRNA of FOXA2 [miRTarBase; PMID 24449834]
- Phosphorylation at Ser107 by CHUK [PhosphoSite, REACH, SIGNOR, Sparser; PMID 22196886, 26655845]
- Phosphorylation at Ser111 by CHUK [PhosphoSite, REACH, SIGNOR, Sparser; PMID 22196886, 26655845]
- Phosphorylation at Ser113 by CHUK [PhosphoSite]
- Phosphorylation at Ser117 by CHUK [PhosphoSite]
- Phosphorylation at Thr156 by AKT1 [NCI-PID, PhosphoSite; PMID 14500912]
- Phosphorylation at Thr162 by AKT1 [PhosphoSite]
- Binding partners, no direction known: CAT [KEGG]; EN2 [HPRD, SPIKE; PMID 12642491]; GSC [HPRD, SPIKE; PMID 12642491]; HOXA5 [BioGRID, HINT, HPRD; PMID 12163409, 12642491]; NCOA1 [HPRD, SPIKE; PMID 11069927]; ONECUT1 [HPRD, SPIKE; PMID 12509444]; SLC25A22 [KEGG]; SOD2 [KEGG]; TLE1 [HINT, HPRD, SPIKE; PMID 10748198]

Intercellular roles and location: intracellular